Text mining of the figure suggests these Homo sapiens genes: AKR1B10, SMN1, S100A6, IRF6, UQCRFS1, NR0B2, PRF1, FES, GIP, PAEP, WDTC1, SH2B2, LDHB, LDHC, LDHA, NDUFAB1, FAP, THRA, THRB, CIT, FURIN, ABCC8, ACD

Caption: Reconstruction of metabolic features found in the genomes of SAR324 (A), Crenarchaeota (B), Patescibacteria (C), and Nanoarchaeota (D). Solid lines indicate that genes/enzymes, or >50% of a given pathway, were found, and dashed lines indicate that <50% of a pathway was found. Gray arrows, writing, and lining indicate that the genes/enzymes were found in <50% of genomes of the respective phylum. White arrows and writing indicate missing genes/enzymes. Cofactor synthesis is indicated by turquoise color and amino acid production by magenta color. Symport, antiport, uniport, and direction are indicated by number and direction of arrows.
Paper: Microbial Strategies for Survival in the Glass Sponge Vazella pourtalesii. Kristina Bayer, et al. mSystems. 2020 Jul-Aug;5(4):e00473-20. PMC7426153
Pathway figure: Microbial Strategies for Survival in the Glass Sponge Vazella pourtalesii
